Reaction: (Z)-24-ethylidenelophenol + a demethylated methyl acceptor = Methylated-methyl-acceptors + avenasterol
Not balanced or not checked.
Compounds:
- (Z)-24-ethylidenelophenol (MNXM1371337; chebi:33203), C30H50O, charge 0, SMILES C/C=C(/CC[C@@H](C)[C@H]1CC[C@H]2C3=CC[C@H]4[C@H](C)[C@@H](O)CC[C@]4(C)[C@H]3CC[C@]12C)C(C)C
- a demethylated methyl acceptor (MNXM96057; metacycM:Demethylated-methyl-acceptors), H4*, charge 0, SMILES [H][*]([H])([H])[H]
- Methylated-methyl-acceptors (MNXM730257; seedM:cpd27518), CH3*, charge 0, SMILES [*]C([H])([H])[H]
- avenasterol (MNXM737159; chebi:166888), C29H48O, charge 0, SMILES C/C=C(/CC[C@@H](C)[C@H]1CC[C@H]2C3=CC[C@H]4C[C@@H](O)CC[C@]4(C)[C@H]3CC[C@]12C)C(C)C

The same reaction in each source database:
- ModelSEED: 24-Ethylidene lophenol + Demethylated-methyl-acceptors = avenasterol + Methylated-methyl-acceptors

Names: RXN-4208.c
EC numbers: 2.1.1.-
Source identifiers: ModelSEED rxn23899
MetaNetX MNXR176798
